Text mining of the figure suggests these Homo sapiens genes: TLR2, NAIP, IRF6, SPINK1, EMD, IFNA1

Caption: Model of the role of Irf1, Irf8, and NLR family members in the host response to Legionella in macrophages. In addition to Naip5 and Nlrc4, Irf1 and Irf8 are essential for complete restriction of L. pneumophila replication in mouse macrophages by regulating either constitutive transcription of a key component of the Naip5-Nlrc4 pathway (A) or an inducible transcription activity following signaling by the Naip5-Nlrc4 pathway (B). Abbreviations: LPS, lipopolysaccharide; Lp, L. pneumophila; MyD88, myeloid differentiation primary response gene 88; IFNγR, IFN-γ receptor; T4SS, type IV secretion system; TLR, Toll-like receptor; Naip5, neuronal anti-apoptotic inhibitor protein 5; Nlrc4, Nod-like receptor, CARD domain-containing 4; STAT, signal transducer and activator of transcription.
Paper: Restriction of Legionella pneumophila Replication in Macrophages Requires Concerted Action of the Transcriptional Regulators Irf1 and Irf8 and Nod-Like Receptors Naip5 and Nlrc4 . Anne Fortier, et al. Infect Immun. 2009 Nov;77(11):4794-4805. PMC2772531, F7
Pathway figure: Model of the role of Irf1, Irf8, and NLR family members in the host response to Legionella in macrophages
